MNXR178681: TRANS-RXNBWI-115486.ce

Reaction: Oligopeptide (MNXM96973) [side 1] = Oligopeptide (MNXM96973) [side 2]
Mass and charge balanced. Transport between compartments.
Compounds:
- Oligopeptide (MNXM96973; keggC:C00098), C4H6N2O3*2, charge 0, SMILES [*]C(N)C(=O)NC([*])C(=O)O

The same reaction in each source database:
- MetaCyc RXN0-7202: an oligopeptide [inside] <=> an oligopeptide [outside]
- ModelSEED rxn29264 (TRANS-RXNBWI-115486.ce): OLIGOPEPTIDES [outside] = OLIGOPEPTIDES [inside]
